MNXR123595: arachidoyl-[acyl-carrier protein] reductase

Reaction: eicosanoyl-CoA (MNXM1103962) + a soluble [acyl-carrier protein] (MNXM740695) = CoA (MNXM727276) + O-(S-eicosanoylpantetheine-4'-phosphoryl)-L-serine residue (MNXM8318)
Mass and charge balanced.
EC numbers: 2.3.1

The same reaction in each source database:
- MetaCyc RXN1G-574 (arachidoyl-[acyl-carrier protein] reductase): an arachidoyl-[acp] + coenzyme A = arachidoyl-CoA + a soluble [acyl-carrier protein]
